MNXR167504: reaction in the MetaNetX namespace

Reaction: a cardiolipin (MNXM731149) [side 1] = a cardiolipin (MNXM731149) [side 2]
Mass and charge balanced. Transport between compartments.
Compounds:
- a cardiolipin (MNXM731149; chebi:62237), C13H16O17P2*4, charge -2, SMILES [*]C(=O)OC[C@H](COP(=O)([O-])OCC(O)COP(=O)([O-])OC[C@@H](COC([*])=O)OC([*])=O)OC([*])=O

The same reaction in each source database:
- Rhea 38695: a cardiolipin(in) = a cardiolipin(out)
